Cyproterone Acetate
organism not stated, Comparative Toxicogenomics Database, MeSH D017373

Interactions in context:
- Cyproterone Acetate binds to and results in decreased activity of AR protein (PMID 17189428, 20463352, 21128595)
- Cyproterone Acetate inhibits the reaction [Dihydrotestosterone results in increased expression of KLK3 mRNA] (PMID 15955889)
- Cyproterone Acetate binds to and results in decreased activity of NR3C1 protein (PMID 16078847)

Effects on cell and tissue processes:
- Cyproterone Acetate results in increased negative regulation of androgen receptor signaling pathway (PMID 19689407)
